Candidate Homo sapiens genes, from OCR of the figure and alias matching: SP1, OGT, JUN

Caption: Role of O-GlcNAc modification in DPN and its contribution to the pathogenesis of DFUs. (a) High glucose enhances the O-GlcNAc modification and activation of Sp1, leading to increased glucose-induced gene expression of PAI-1 and TGF-β. this process contributes to microvascular ischemia and thrombosis in DPN and accelerates cell apoptosis and axonal damage by promoting the production of ROS. (b) Increased O-GlcNAc modification under high glucose conditions promotes symN hyperactivity and cellular stress, which can be alleviated by inhibiting O-GlcNAc modification with an OGT inhibitor. This leads to alterations in dendritic structure and axonal composition, which have been suggested as the cause of DPN-associated autonomic neuropathy. (c) In Schwann cells, O-GlcNAc modification promotes the OGlcNAc modification and activation of proteins, resulting in decreased JUN activity. This impairs the remyelination and nerve repair function of SCs. (d) O-GlcNAc-modified mitochondria enhanced mitochondria survival, neuroprotection and recovery. (e) O-GlcNAc signaling mediates sensory neuron survival, maintenance, and regeneration after injury. DPN diabetic peripheral neuropathy, DFUs Diabetic foot ulcers, Sp1 specificity protein 1, PAI-1 plasminogen activator inhibitor-1, TGF-β transforming growth factor-β, ROS reactive oxygen species, symN Sympathetic neuron, HBP hexosamine biosynthetic pathway, OGT O-GlcNAc transferase
Paper: O-linked β-N-acetylglucosamine modification in diabetic foot ulcer pathogenesis. Bingxue Qi, et al. Burns Trauma. 2025;13(NA). PMC12459248, F2
Pathway figure: O-GlcNAc modification in DPN and its contribution to the pathogenesis of DFUs
